Polystyrenes
Sus scrofa, Comparative Toxicogenomics Database, MeSH D011137

Polystyrenes results in increased expression of mRNA:
- BAX, CASP3, CASP9, HIF1A, MAPK1, MAPK14, MAPK8, MLKL, RIPK1, RIPK3 (PMID 35791677)

Polystyrenes results in increased expression of protein:
- BAX, CASP3, CASP9, HIF1A, MLKL, RIPK1, RIPK3 (PMID 35791677)

Polystyrenes results in increased phosphorylation of protein:
- MAPK1, MAPK14, MAPK8 (PMID 35791677)

Polystyrenes results in decreased expression of mRNA:
- BCL2, CASP8 (PMID 35791677)

Polystyrenes results in decreased expression of protein:
- BCL2, CASP8 (PMID 35791677)

Effects on cell and tissue processes:
- Polystyrenes results in increased positive regulation of apoptotic process, in Testis, Cell Line (PMID 35791677)
- Polystyrenes results in increased positive regulation of necroptotic process, in Testis, Cell Line (PMID 35791677)
- Polystyrenes results in increased positive regulation of necrotic cell death, in Testis, Cell Line (PMID 35791677)
- Polystyrenes results in increased positive regulation of reactive oxygen species biosynthetic process, in Testis, Cell Line (PMID 35791677)
